MNXR99691: (Gal)4 (Glc)1 (GlcNAc)3 (LFuc)3 (Cer)1 exchange

Reaction: (Gal)4 (Glc)1 (GlcNAc)3 (LFuc)3 (Cer)1 (MNXM163062) [side 1] = (Gal)4 (Glc)1 (GlcNAc)3 (LFuc)3 (Cer)1 (MNXM163062) [side 2]
Mass and charge balanced. Transport between compartments.

The same reaction in each source database:
- BiGG EX_fucfucfucgalacglc13galacglcgal14acglcgalgluside_cho_e ((Gal)4 (Glc)1 (GlcNAc)3 (LFuc)3 (Cer)1 exchange): (Gal)4 (Glc)1 (GlcNAc)3 (LFuc)3 (Cer)1 [model boundary] = (Gal)4 (Glc)1 (GlcNAc)3 (LFuc)3 (Cer)1 [extracellular]
- BiGG FUCFUCFUCGALACGLC13GALACGLCGAL14ACGLCGALGLUSIDEte_cho (Blood group intracellular transport): (Gal)4 (Glc)1 (GlcNAc)3 (LFuc)3 (Cer)1 [cytosol] = (Gal)4 (Glc)1 (GlcNAc)3 (LFuc)3 (Cer)1 [extracellular]
- BiGG FUCFUCFUCGALACGLC13GALACGLCGAL14ACGLCGALGLUSIDEtg_cho (Blood group intracellular transport): (Gal)4 (Glc)1 (GlcNAc)3 (LFuc)3 (Cer)1 [cytosol] = (Gal)4 (Glc)1 (GlcNAc)3 (LFuc)3 (Cer)1 [Golgi]
